Selected signal transduction pathways that affect AS of transcripts of genes important in cancer
Alternative pre-mRNA splicing regulation in cancer: pathways and programs unhinged. Charles J. David, et al. Genes Dev. 2010 Nov 1;24(21):2343-2364. PMC2964746, Figure 4

Selected signal transduction pathways that affect AS of transcripts of genes important in cancer. (From top left,) hnRNP A1 promotes translation of c-Myc mRNA. Translated c-Myc protein can promote the transcription of PTB, hnRNP A1, and hnRNP A2, which in turn promote the production of PKM2. The PI3K pathway is activated downstream from ligand binding by receptor tyrosine kinases (RTKs), activating AKT, which phosphorylates SR proteins such as SRSF1, leading to altered splicing of Fn transcripts. IGF1 binding to the IGF receptor (IGF-R) results in activation of the SR protein kinases SRPK1/2, which phosphorylate SRSF1 and alter VEGF165 splicing in favor of the proangiogenesis isoform. Finally, Fas receptor activation by binding to FasL on another cell results in FAST K activation, which in turn results in TIA-1 phosphorylation and inclusion of exon 6 in the Fas transcript.

Text mining of the figure suggests these Homo sapiens genes: FAS, SRSF1, SRPK1
